Organism: Arabidopsis thaliana
Source: ATRM (Arabidopsis Transcriptional Regulatory Map)

Activated targets (1):
- ZPR1 (AT2G45450), binding protein: PMID 18055602

Regulon: REV regulon
Regulator gene: AT5G60690, Homeobox-leucine zipper family protein / lipid-binding START domain-containing protein
